cobalt-precorrin-7 (C(5))-methyltransferase
Rhea reaction RHEA:34591

Enzyme classification: EC 2.1.1.289, cobalt-precorrin-7 (C(5))-methyltransferase
Equation: Co-precorrin-7 + S-adenosyl-L-methionine = Co-precorrin-8X + S-adenosyl-L-homocysteine + H(+)
Left side:
- Co-precorrin-7 [cobalt-precorrin-7(7−)]: CHEBI:70791; formula C44H50CoN4O14, charge -6; SMILES CC1=C(CCC(=O)[O-])C2=[N+]3[C@@]1(C)CC1=C(CCC(=O)[O-])[C@](C)(CC(=O)[O-])C4=[N+]1[Co-2]31N3C(=C4)[C@@H](CCC(=O)[O-])[C@](C)(CC(=O)[O-])[C@]3(C)[C@H]3[C@H](CC(=O)[O-])[C@@](C)(CCC(=O)[O-])C(=[N+]31)C2C
- S-adenosyl-L-methionine [S-adenosyl-L-methionine zwitterion]: CHEBI:59789; formula C15H23N6O5S, charge 1; SMILES C[S+](CC[C@H]([NH3+])C(=O)[O-])C[C@H]1O[C@@H](n2cnc3c(N)ncnc32)[C@H](O)[C@@H]1O
Right side:
- Co-precorrin-8X [cobalt-precorrin-8(6−)]: CHEBI:70792; formula C45H52CoN4O14, charge -6; SMILES CC1=C2[C@@H](CCC(=O)[O-])[C@](C)(CC(=O)[O-])[C@]3(C)[C@H]4[C@H](CC(=O)[O-])[C@@](C)(CCC(=O)[O-])C5=[N+]4[Co-2]4(N23)[N+]2=C1[C@@](C)(CC(=O)[O-])C(CCC(=O)[O-])=C2C[C@@]1(C)C(C)=C(CCC(=O)[O-])C(=[N+]14)C5C
- S-adenosyl-L-homocysteine [S-adenosyl-L-homocysteine zwitterion]: CHEBI:57856; formula C14H20N6O5S, charge 0; SMILES Nc1ncnc2c1ncn2[C@@H]1O[C@H](CSCC[C@H]([NH3+])C(=O)[O-])[C@@H](O)[C@H]1O
- H(+) [hydron]: CHEBI:15378; formula H, charge 1; SMILES [H+]
Reaction SMILES (left to right): [H][C@]12[C@H](CC(=O)[O-])[C@@](C)(CCC(=O)[O-])C3=[N+]1[Co-2]14N5/C(=C\C6=[N+]1C(=C(CCC(=O)[O-])[C@]6(C)CC(=O)[O-])C[C@@]1(C)C(C)=C(CCC(=O)[O-])C(=[N+]14)C3C)[C@@H](CCC(=O)[O-])[C@](C)(CC(=O)[O-])[C@@]52C.C[S+](CC[C@H]([NH3+])C(=O)[O-])C[C@H]1O[C@@H](N2C=NC3=C2N=CN=C3N)[C@H](O)[C@@H]1O>>[H][C@]12[C@H](CC(=O)[O-])[C@@](C)(CCC(=O)[O-])C3=[N+]1[Co-2]14N5/C(=C(/C)C6=[N+]1C(=C(CCC(=O)[O-])[C@]6(C)CC(=O)[O-])C[C@@]1(C)C(C)=C(CCC(=O)[O-])C(=[N+]14)C3C)[C@@H](CCC(=O)[O-])[C@](C)(CC(=O)[O-])[C@@]52C.NC1=NC=NC2=C1N=CN2[C@@H]1O[C@H](CSCC[C@H]([NH3+])C(=O)[O-])[C@@H](O)[C@H]1O.[H+]
Status: approved, chemically balanced.
Gene Ontology function: GO:0043777 cobalt-precorrin-7 C15-methyltransferase activity
Cross-references: MetaCyc RXN-8767; KEGG R07775

Enzymes curated in Swiss-Prot (4 proteins, 4 organisms):
- Priestia megaterium (Bacillus megaterium): cbiET, Cobalamin biosynthesis bifunctional protein CbiET (O87694; experimental; PMID:23922391)
- Methanocaldococcus jannaschii (strain ATCC 43067 / DSM 2661 / JAL-1 / JCM 10045 / NBRC 100440) (Methanococcus jannaschii): cbiE, Probable cobalt-precorrin-7 C(5)-methyltransferase (Q58917)
- Salmonella typhi: cbiE, Cobalt-precorrin-7 C(5)-methyltransferase (P0A2H2)
- Salmonella typhimurium (strain LT2 / SGSC1412 / ATCC 700720): cbiE, Cobalt-precorrin-7 C(5)-methyltransferase (P0A2H1)

Literature: PMID:16198574, PMID:12429089
